References for The Fatty Acid Exporter (FAX) Family (TC 2.A.126)

Li, N., I.L. Gügel, P. Giavalisco, V. Zeisler, L. Schreiber, J. Soll, and K. Philippar. (2015). FAX1, a novel membrane protein mediating plastid fatty acid export. PLoS Biol 13: e1002053.
Liu, J., W. Liu, L. Yang, Q. Wu, H. Zhang, A. Fang, L. Li, X. Xu, L. Sun, J. Zhang, F. Tang, and X. Wang. (2017). The Primate-Specific Gene TMEM14B Marks Outer Radial Glia Cells and Promotes Cortical Expansion and Folding. Cell Stem Cell 21: 635-649.e8.
Steensma, D.P., M. Wermke, V.M. Klimek, P.L. Greenberg, P. Font, R.S. Komrokji, J. Yang, A.M. Brunner, H.E. Carraway, L. Ades, A. Al-Kali, J.M. Alonso-Dominguez, A. Alfonso-Piérola, C.C. Coombs, H.J. Deeg, I. Flinn, J.M. Foran, G. Garcia-Manero, M.B. Maris, M. McMasters, J.B. Micol, J.P. De Oteyza, F. Thol, E.S. Wang, J.M. Watts, J. Taylor, R. Stone, V. Gourineni, A.J. Marino, H. Yao, B. Destenaves, X. Yuan, K. Yu, S. Dar, L. Ohanjanian, K. Kuida, J. Xiao, C. Scholz, A. Gualberto, and U. Platzbecker. (2021). Phase I First-in-Human Dose Escalation Study of the oral SF3B1 modulator H3B-8800 in myeloid neoplasms. Leukemia. [Epub: Ahead of Print]
Woo, I.S., H. Jin, E.S. Kang, H.J. Kim, J.H. Lee, K.C. Chang, J.Y. Park, W.S. Choi, and H.G. Seo. (2011). TMEM14A inhibits N-(4-hydroxyphenyl)retinamide-induced apoptosis through the stabilization of mitochondrial membrane potential. Cancer Lett 309: 190-198.